Reaction: NAD+ + Isopyridoxal <-> NADH + H+ + 5-Pyridoxolactone (SABIO-RK)

Arthrobacter sp.: With NAD(+) or NADP(+) as acceptor (EC 1.1.1). Source: Enzymes of vitamin B6 degradation. Purification and properties of isopyridoxal dehydrogenase and 5-formyl-3-hydroxy-2-methylpyridine-4-carboxylic-acid dehydrogenase (PMID 3533936).
  NAD+ + Isopyridoxal => 5-Pyridoxolactone + H+ + NADH; rate law Michaelis-Menten; pH 8, 25 °C; concentration(Isopyridoxal) 0.001 M, Km(Isopyridoxal) 4e-05 M
  NAD+ + Isopyridoxal => H+ + NADH + 5-Pyridoxolactone; rate law Michaelis-Menten; pH 8, 25 °C; concentration(Isopyridoxal) 0.001 M, kcat 10 s^-1, Km(NAD+) 4e-05 M
  NAD+ + Isopyridoxal => H+ + NADH + 5-Pyridoxolactone; inhibited by 4-Deoxy-Isopyridoxal; rate law Competitive inhibition; pH 8, 25 °C; Ki(4-Deoxy-Isopyridoxal) 6.5e-07 M
  NAD+ + Isopyridoxal => H+ + 5-Pyridoxolactone + NADH; inhibited by 2-Methyl-3-hydroxy-5-formylpyridine-4-carboxylate; rate law Noncompetitive inhibition; pH 8, 25 °C; Ki(2-Methyl-3-hydroxy-5-formylpyridine-4-carboxylate) 5.5e-06 M
  NAD+ + Isopyridoxal => NADH + H+ + 5-Pyridoxolactone; inhibited by 3-Hydroxy-4-hydroxymethyl-2-methylpyridine-5-carboxylate; rate law Competitive inhibition; pH 8, 25 °C; Ki(3-Hydroxy-4-hydroxymethyl-2-methylpyridine-5-carboxylate) 0.0007 M
  Isopyridoxal + NAD+ => H+ + 5-Pyridoxolactone + NADH; rate law Noncompetitive inhibition; pH 8, 25 °C; Ki(NADH) 0.00025 M
  Isopyridoxal + NAD+ => H+ + 5-Pyridoxolactone + NADH; inhibited by thio-NAD+; rate law Noncompetitive inhibition; pH 8, 25 °C; Ki(thio-NAD+) 0.00013 M